apicidin biosynthesis

Organisms with evidence: Fusarium incarnatum, Fusarium fujikuroi, Homo sapiens
Source: MetaCyc
The source copy stores no step order; order and directions below are inferred from shared metabolites.

Steps:
1. acetyl-CoA + 4 malonyl-CoA => L-2-aminodecanoate (RXN-16666)
   no enzyme is linked to this step in the database
2. L-2-aminodecanoate + NADPH + H+ + oxygen => L-2-amino-8-hydroxydecanoate + NADP+ + H2O (EC 1.14.13.-; RXN-16681)
   enzyme: L-2-aminodecanoate 8-hydroxylase [Fusarium incarnatum], encoded by APS7 (D2IKP0)
3. L-2-amino-8-hydroxydecanoate + NADP+ => L-2-amino-8-oxodecanoate + NADPH + H+ (EC 1.1.1.-; RXN-16667)
   enzyme: L-2-amino-8-hydroxdecanoate dehydrogenase [Fusarium incarnatum], encoded by APS9 (D2IKP2)
4. L-tryptophan + oxygen + NADPH + H+ => 9-N-hydroxy-L-tryptophan + NADP+ + H2O (EC 1.14.13.-; RXN-16764)
   no enzyme is linked to this step in the database
5. S-adenosyl-L-methionine + 9-N-hydroxy-L-tryptophan => 9-N-methoxy-tryptophan + S-adenosyl-L-homocysteine + H+ (EC 2.1.1.-; RXN-16680)
   enzyme: N-hydroxytryptophan O-methyltransferase [Fusarium incarnatum], encoded by APS6 (D2IKN9)
   enzyme: N-hydroxy-L-tryptophan O-methyltransferase [Gibberella fujikuroi], encoded by APF6 (FFUJ_00008)
6. a D-pipecolyl-[acp] + 9-N-methoxy-tryptophan + L-2-amino-8-oxodecanoate + L-isoleucine + 3 ATP => an apicidin-[acp] + 3 AMP + 3 diphosphate + 4 H+ (EC 6.3.2.-; RXN-16683)
   enzyme: apicidin synthetase [Fusarium incarnatum], encoded by APS1 (D2IKP5)
   follows step 3, 10
7. an apicidin-[acp] => apicidin + a soluble [acyl-carrier protein] (EC 6.3.2.-; RXN-16684)
   enzyme: apidicin synthetase [Fusarium incarnatum], encoded by APS1 (D2IKP5)
8. L-lysine => 1-piperideine 6-carboxylate (RXN-16669)
   no enzyme is linked to this step in the database
9. 1-piperideine 6-carboxylate + NADPH + 2 H+ => L-pipecolate + NADP+ (EC 1.5.1.-; RXN-16267)
   enzyme: 1-piperideine 6-carboxylate reductase [Fusarium incarnatum], encoded by APS3 (D2IKN6)
   enzyme: tetrahydropiperidine-2-carboxylate reductase [Homo sapiens], encoded by PYCR1 (P32322); inhibited by NADP+ (competitive)
   enzyme: L-piperideine 6-carboxylate reductase [Gibberella fujikuroi], encoded by APF3 (FFUJ_00013)
10. L-pipecolate + a soluble [acyl-carrier protein] + ATP => a D-pipecolyl-[acp] + AMP + diphosphate (EC 6.3.2.-; RXN-16682)
   enzyme: apicidin synthetase [Fusarium incarnatum], encoded by APS1 (D2IKP5)
   enzyme: apicidin synthetase [Gibberella fujikuroi], encoded by APF1 (FFUJ_00003)
   follows step 7

Genes (9): APS7, APS9, APS6, APF6, APS1, APS3, PYCR1, APF3, APF1

Identifier: PWY-7667
Pathway class: Cyclopeptide Biosynthesis
Expected taxonomic range: Fungi
